ectoine biosynthesis

Source: MetaCyc pathway diagram

Processes:
1. ATP + asp => L-aspartyl-4-phosphate + ADP
   catalysed by: LysC (inhibited by lys, S-(2-aminoethyl)-L-cysteine, leu); MetL; aspartokinase (aspartokinase α subunit, aspartokinase β subunit); AT3G02020; ThrA (needs or is activated by L-homoserine) (inhibited by lys, thr); YclM (needs or is activated by thr) (inhibited by lys); aspartate kinase II (aspartate kinase II α subunit, aspartate kinase II β subunit) (needs or is activated by K+, ammonium) (inhibited by lys); LysC; aspartate kinase (needs or is activated by Mg2+) (inhibited by thr)
2. NADPH + L-aspartyl-4-phosphate + H+ <=> L-aspartate-semialdehyde + NADP+ + phosphate
   catalysed by: Asd (inhibited by N-ethylmaleimide, iodoacetate, p-hydroxymercuribenzoate, L-2-amino-4-oxo-5-chloropentanoate, Na+, ammonium, L-cystine, borate, tris, glutathione, 5,5'-dithio-bis-2-nitrobenzoate, K+); Asd; aspartate semialdehyde dehydrogenase; Asd (inhibited by formaldehyde)
3. L-aspartate-semialdehyde + glu <=> L-2,4-diaminobutanoate + 2-oxoglutarate
   catalysed by: PvdH; EctB (needs or is activated by K+, PLP); RhbA; Dat; L-2,4-diaminobutyrate aminotransferase/decarboxylase
4. L-2,4-diaminobutanoate + acetyl-CoA <=> coenzyme A + H+ + (2S)-4-acetamido-2-aminobutanoate
   catalysed by: EctA
5. (2S)-4-acetamido-2-aminobutanoate => ectoine + H2O
   catalysed by: EctC

Identifier: P101-PWY
